Candidate Homo sapiens genes, from OCR of the figure and alias matching: MAPK12, MAPK1, MAPK14, MAPK10, MAPK13, MAPK8, MAPK11, MAPK3, MAPK9

Caption: A model for the induction of chick retina regeneration by NAC. Arrows in yellow represent the different roles of the antioxidant NAC. Arrows in red represent the different molecules that feed into the specific roles of NAC. When the GSH synthesis role of NAC was tested through the use of specific inhibitors, regeneration still occurred. The use of another N-acetyl amino acid, N-acetylglycine (NAG), which can feed into the GSH synthesis pathway, did not result in regeneration. When different molecules that can scavenge ROS were used, no regeneration occurred. In addition, N-acetylserine (NAS) which is similar in structure to NAC but lacks the thiol group in carbon 3, and instead has a hydroxyl group, was unable to induce regeneration. Our data suggests that NAC’s thiol group is essential for the activation of Erk and subsequent induction of retina regeneration.
Paper: A biochemical basis for induction of retina regeneration by antioxidants. Nancy Echeverri-Ruiz, et al. Dev Biol. 2018 Jan 15;433(2):394-403. PMC5753421, F9
Pathway figure: A model for the induction of chick retina regeneration by NAC
